Reaction: H2O + 1,4-Dihydroxy-2-naphthoyl-CoA <-> Coenzyme A + 1,4-Dihydroxy-2-naphthoate (SABIO-RK)